H3K4-met (Histone H3 lysine 4 methylated)
Signalling relations curated in SPIKE. Organism: Homo sapiens.

Member of: H3 (complex)
Upstream: KDM1A inhibits (-) the regulation of H3K4-unmet by H3K4-met by demethylation, acting on H3K4-met [Choi 2010, PMID 20331966]
Upstream: KDM1B activates (+) the regulation of H3K4-unmet by H3K4-met by demethylation, acting on H3K4-met [Karytinos 2009, PMID 19407342]
Upstream: H3K4-unmet activates (+) H3K4-met. Unreal regulation im the aim for map creation
Upstream: KDM5D activates (+) the regulation of H3K4-unmet by H3K4-met by demethylation, acting on H3K4-met [Shi 2007, PMID 17909537]
Upstream: KDM5A activates (+) the regulation of H3K4-unmet by H3K4-met by demethylation, acting on H3K4-met [Shi 2007, PMID 17909537]
Upstream: KDM1A activates (+) the regulation of H3K4-unmet by H3K4-met by demethylation, acting on H3K4-met [Shi 2007, PMID 17218267]
Upstream: KDM5B activates (+) the regulation of H3K4-unmet by H3K4-met by demethylation, acting on H3K4-met [Shi 2007, PMID 17909537]
Upstream: KDM5C activates (+) the regulation of H3K4-unmet by H3K4-met by demethylation, acting on H3K4-met [Shi 2007, PMID 17909537]
Downstream: H3K4-met activates (+) H3K4-unmet. Unreal regulation im the aim for map creation
Interacts with: ING5 (CHIP) [PMID 18682256]; RAG2 [PMID 18033247, 20574448]; PHF8 (CHIP) [PMID 20208542]; PHF23 (CHIP) [PMID 18682256, 20574448]; ING4 (CHIP) [PMID 18682256]; ING1 (CHIP) [PMID 18682256]; CHD1 (CHIP) [PMID 16263726]; ING3 (CHIP) [PMID 18682256]; ING2 (CHIP) [PMID 18682256]